Organism: Homo sapiens
Source: PhosphoSitePlus regulatory sites

Modified sites with a known effect (7):
- K161 sumoylation: VRHEDIDkGILLNWT | domain Hexokinase_1 | function: protein stabilization; enzymatic activity, induced | PMID 23297408
- K169 sumoylation: GILLNWTkGFKASGA | domain Hexokinase_1 | function: protein stabilization; enzymatic activity, induced | PMID 23297408
- K346 sumoylation: ESDTGDRkQIYNILS | domain Hexokinase_2 | function: protein stabilization; enzymatic activity, induced | PMID 23297408
- S411 phosphorylation: ITVGVDGsVYKLHPS | domain Hexokinase_2 | function: enzymatic activity, inhibited; protein conformation | PMID 21420961
- K414 sumoylation: GVDGSVYkLHPSFKE | domain Hexokinase_2 | function: protein stabilization; enzymatic activity, induced | PMID 23297408
- K458 sumoylation: LVSAVACkKACMLGQ | function: protein stabilization; enzymatic activity, induced | PMID 23297408
- K459 sumoylation: VSAVACKkACMLGQ_ | function: protein stabilization; enzymatic activity, induced | PMID 23297408

Protein: GCK (glucokinase)
Protein type: Carbohydrate Metabolism - amino sugar and nucleotide sugar; Carbohydrate Metabolism - galactose; Carbohydrate Metabolism - glycolysis and gluconeogenesis; Carbohydrate Metabolism - starch and sucrose; EC 2.7.1.2; Kinase, other; Mitochondrial
UniProt: P35557
